PAK2
Mus musculus, iPTMnet

Note: the organism is that of the substrates

Substrates (phosphorylation sites) (4):
- Mapk4 (mitogen-activated protein kinase 4): S186 (UniProt); PMID 18248330
- Mknk1 (MAP kinase-interacting serine/threonine kinase 1): S39 (UniProt); T34 (UniProt); PMID 15234964
- Bad (BCL2-associated agonist of cell death): S112 (UniProt); PMID 10611223
- Mapk6 (mitogen-activated protein kinase 6): S189 (UniProt); PMID 18720373
